MNXR181795: aldehyde dehydrogenase [NAD(P)+]

Reaction: NADH + 3-hydroxytetradecanoate = 4,9-dimethyldodeca-2,4,6,8,10-pentaenedial + NAD(+) + H2O
Not balanced or not checked.
Compounds:
- NADH (MNXM10; chebi:57945), C21H27N7O14P2, charge -2, SMILES NC(=O)C1=CN([C@@H]2O[C@H](COP(=O)([O-])OP(=O)([O-])OC[C@H]3O[C@@H](N4C=NC5=C4N=CN=C5N)[C@H](O)[C@@H]3O)[C@@H](O)[C@H]2O)C=CC1
- 3-hydroxytetradecanoate (MNXM1364092; chebi:84197), C14H27O3, charge -1, SMILES CCCCCCCCCCCC(O)CC(=O)[O-]
- 4,9-dimethyldodeca-2,4,6,8,10-pentaenedial (MNXM3179; chebi:53171), C14H16O2, charge 0, SMILES CC(/C=C/C=O)=C\C=C\C=C(C)\C=C\C=O
- NAD(+) (MNXM8; chebi:57540), C21H26N7O14P2, charge -1, SMILES NC(=O)C1=CC=C[N+]([C@@H]2O[C@H](COP(=O)([O-])OP(=O)([O-])OC[C@H]3O[C@@H](N4C=NC5=C4N=CN=C5N)[C@H](O)[C@@H]3O)[C@@H](O)[C@H]2O)=C1
- H2O (WATER; mnx:WATER), H2O, charge 0, SMILES [H]O[H]
EC numbers: 1.2.1.5 (aldehyde dehydrogenase [NAD(P)(+)])

The same reaction in each source database:
- ModelSEED rxn36478 (aldehyde dehydrogenase [NAD(P)+]; ALDEHYDE-DEHYDROGENASE-NADORNOP+-RXN.c.metaexp.CPD-12808_CPD-7202_NAD_NADH; ALDH; aldehyde:NAD(P)+ oxidoreductase): H2O + NAD + 10 H+ + 4,9-dimethyldodeca-2,4,6,8,10-pentaene-1,12-dial = NADH + 3-hydroxy myristic acid
